Reaction: O2 + 2-Oxoglutarate + Pentahydroxyflavanone <-> H2O + CO2 + Succinate + Tricetin (SABIO-RK)